BSG: innate immunity interactions
Curated in InnateDB. Organism: Homo sapiens.

Complex of 4 interactors (physical association). experimental knowledge based, PMID 24914212